Text mining of the figure suggests these Homo sapiens genes: TOP2A, IGFBP1, PRL

Caption: Model for involvement of TOP2A-NF-κB pathway in decidualization. This schematic illustrates our hypothesis that abnormal expression of TOP2A in endometrial stromal cells affect the processes of decidualization and embryo implantation through the NF-κB pathway and result in RIF
Paper: TOP2A deficit-induced abnormal decidualization leads to recurrent implantation failure via the NF-κB signaling pathway. Huijia Fu, et al. Reprod Biol Endocrinol. 2022;20:142. PMC9494868, F7
Pathway figure: TOP2A deficit-induced abnormal decidualization leads to recurrent implantation failure via the NFKB signaling pathway
